Compound: (-)-Glyceollin II
KEGG compound C10422

Properties
Formula: C20H18O5
Exact mass: 338.1154
Mol weight: 338.35

Reactions
Glyceocarpin + [Reduced NADPH---hemoprotein reductase] + Oxygen <=> (-)-Glyceollin II + [Oxidized NADPH---hemoprotein reductase] + 2 H2O (R07195, EC 1.14.14.135)

Pathways
Isoflavonoid biosynthesis (map00943)

Classification
Lipids > PK  Polyketides > PK12 Flavonoids > PK1207 Pterocarpans
Phytochemical compounds > Flavonoids > Isoflavonoids > Pterocarpans

Cross-references
CAS: 67314-98-1
PubChem: 12608
LIPIDMAPS: LMPK12070124
KNApSAcK: C00002531
NIKKAJI: J193.293D
